Molecular mechanisms of pro- and anti-inflammatory effects of NPs on MФs
Metal Oxide Nanoparticles in Therapeutic Regulation of Macrophage Functions. Marina S. Dukhinova, et al. Nanomaterials (Basel). 2019 Nov;9(11):1631. PMC6915518, F3

Molecular mechanisms of pro- and anti-inflammatory effects of NPs on MФs. NPs interact with cell surface receptors and can enter the cells via endocytosis/pinocytosis. (A). Pro-inflammatory signaling of NPs activates Toll-like (TLRs), Fcγ, and SR-A1 and MARCO scavenger receptor pathways with involved downstream MAPK/mTOR cascades and transcription factors STATs, NFkB and IRFs. NPs stimulate cytokine production and release, inflammasome formation, and phagocytic activity, thereby prompting M1 polarization. The immunostimulatory effect of NPs re-shapes the immunosuppressive microenvironment and boosts up antimicrobial or anticancer immunity. (B). The anti-inflammatory activity of NPs is applied to M1 committed MФs, as in chronic inflammatory disorders, autoimmunity, and neurodegeneration. NPs activate transcription factor PPARγ and arginase 1 to inhibit pro-inflammatory NFκB, modulate Jak/STAT pathway, and limit inflammation.

Candidate Homo sapiens genes, from OCR of the figure and alias matching: SRA1, MARCO, TLR2, TLR6, TLR4, TLR3, TLR7, CD80, CD86, NLRP3, IL1B, IFNG, IL10
